Pathway figure: Protein regulatory network indicates importance of ISGylation pathway in TLR7-mediated activation of pDC
Paper: Transcriptional networks in plasmacytoid dendritic cells stimulated with synthetic TLR 7 agonists. Woubalem Birmachu, et al. BMC Immunol. 2007;8:26-26. PMC2175514, F9
Automatic matches of the figure's words to Homo sapiens gene names (unchecked): UBE2D2, SIAH2, TRAF6, TAB2, MAPK3, USP18, LYN, IRF3, TCF4, CD86, JAK1, FGFR1, STAT1

Caption: Protein regulatory network indicates importance of ISGylation pathway in TLR7-mediated activation of pDC. Protein-interaction network was generated for expression changes in pDC stimulated with 3M-852A and 3M-011 4 hr post-stimulation. The network was generated from a group of genes with the GO ontology classification of ubiquitin cycle using the shortest path algorithm. The network summarizes interactions between the ubiquitin and the ISG15 pathways for protein modification and the genes that are altered in expression upon stimulation of pDC with TLR7 agonists. Remaining network details are as described in Figure 6.
